Causal activity model. Organism: Mus musculus.

1. activity of Abcc9 [PMID 18001767]
   occurs in: regular ventricular cardiac myocyte [PMID 18001767]
   is causally upstream of or within response to potassium ion [PMID 18001767]

2. activity of Abcc9 [PMID 18001767]
   occurs in: smooth muscle cell [PMID 18001767]
   is causally upstream of or within response to potassium ion [PMID 18001767]

3. activity of Abcc9 [PMID 18001767]
   occurs in: regular ventricular cardiac myocyte [PMID 18001767]
   is causally upstream of or within response to xenobiotic stimulus [PMID 18001767]

4. activity of Abcc9 [PMID 18001767]
   occurs in: sarcolemma [PMID 18001767]

5. activity of Abcc9 [PMID 18001767]
   is causally upstream of or within regulation of potassium ion transmembrane transport [PMID 18001767]

6. protein binding, enabled by Abcc9 [PMID 18001767]

7. protein binding, enabled by Kcnj8 [PMID 18001767]

8. protein binding, enabled by Kcnj11 [PMID 18001767]

Gene products: Abcc9, Kcnj11, Kcnj8

Model: Abcc9, Kcnj8, Kcnj11 mouse PMID:18001767